Organism: Bos taurus
Type: enzyme
EC: 3.5.2.9
General function: Amino acid transport and metabolism
Specific function: Catalyzes the cleavage of 5-oxo-L-proline to form L-glutamate coupled to the hydrolysis of ATP to ADP and inorganic phosphate.

## Associated metabolites
L-Glutamic acid; Pyroglutamic acid; ADP

## Pathways
Glutathione Metabolism (SMP0087167)

Protein: 5-oxoprolinase (gene OPLAH, UniProt Q75WB5, BMDBP00857)